A KEGG ortholog group

[Functional classification]
  KEGG Orthology (KO) > Brite Hierarchies > Protein families: genetic information processing > Mitochondrial biogenesis
  Mitochondrial biogenesis > Mitochondrial quality control factors > Mitochondrial dynamics > Mitochondrial movement

This ortholog is kinectin.
KEGG ortholog K17975
Symbol: KTN1

[Genes in model organisms]
  Homo sapiens (human): KTN1
  Mus musculus (house mouse): Ktn1
  Rattus norvegicus (rat): Ktn1
  Danio rerio (zebrafish): ktn1

[References]
  Santama N et al. Distribution and functions of kinectin isoforms. J Cell Sci 117:4537-49 (2004) doi:10.1242/jcs.01326
